Pathway figure: Model for ABA receptors-mediated signaling pathway connected to FaMADS1 regulating strawberry fruit ripening
Paper: Participation of FaTRAB1 Transcription Factor in the Regulation of FaMADS1 Involved in ABA-Dependent Ripening of Strawberry Fruit. Wenjing Lu, et al. Foods. 2023 May;12(9). PMC10177999, F10

Caption: A model for ABA receptors-mediated signaling pathway connected to FaMADS1 regulating strawberry fruit ripening. In the presence of ABA, ABA signal activated ABI and TRAB transcription factors, and then FaMADS1 was inhibited. Depression of FaMADS1 induced the expression of anthocyanin-related FaPAL, FaC4H, Fa4CL, and FaUFGT, softening-related FaPL and FaXTH, and aroma-related FaQR and FaAAT. Abbreviations: AAT2, alcohol acyltransferase; ABA, abscisic acid; 4CL, ρ-coumarate ligase; C4H, cinnamicacid-4-hydroxylase; PAL6, phenylalanine ammonia lyase; PL, pectate lyase; QR, quinone oxidoreductase; SnRK2s, phosphorylation of ABA-activated sucrose non-fermenting 1-related protein kinases subfamily 2; TRAB, transcription factor responsible for ABA regulation; UFGT, flavonoid 3-O-glucosyltransferase; XTH, xyloglucan endotransglycosylase/hydrolase. The solid arrows indicate direct action and the dashed arrow indicates indirect action.
